Organism: Homo sapiens

Receptors in cell-cell communication lists:
PTH1R (Parathyroid hormone/parathyroid hormone-related peptide receptor): listed by Baccin 2019 (via LIANA), CellChatDB (via LIANA), CellChatDB v2, CellPhoneDB v5, CellTalkDB, Cellinker (via LIANA), ConnectomeDB2025, EMBRACE (via LIANA), Guide to Pharmacology (via LIANA), LIANA consensus, LRdb, NicheNet v1, NicheNet v2, OmniPath ligrecextra, Ramilowski 2015, connectomeDB2020, iTALK; PTH signalling; secreted signaling; KEGG: hsa04080; Signaling by Parathyroid hormone; ligand-receptor; secreted ligand; inferred from the human pair; literature supported; inhibition; PMID 11159842, 10854439
PTH2R (Parathyroid hormone 2 receptor): listed by Baccin 2019 (via LIANA), CellChatDB (via LIANA), CellChatDB v2, CellPhoneDB v5, CellTalkDB, Cellinker (via LIANA), ConnectomeDB2025, EMBRACE (via LIANA), LIANA consensus, LRdb, NicheNet v1, NicheNet v2, OmniPath ligrecextra, Pavlicev 2017, Ramilowski 2015, connectomeDB2020, iTALK; PTH signalling; secreted signaling; KEGG: hsa04080; Signaling by Parathyroid hormone; ligand-receptor; secreted ligand; literature supported; stimulation; PMID 11861531, 10854439, 11602681, 11159842, 34353904
ADCYAP1R1 (Pituitary adenylate cyclase-activating polypeptide type I receptor): listed by CellTalkDB, LIANA consensus, LRdb, NicheNet v1, NicheNet v2, OmniPath ligrecextra; predicted; PMID 32196115
RAMP2 (Receptor activity-modifying protein 2): listed by CellTalkDB, LIANA consensus, LRdb, NicheNet v1, NicheNet v2, OmniPath ligrecextra; predicted; PMID 32196115
TSHR (Thyrotropin receptor): listed by CellTalkDB, LIANA consensus, LRdb, NicheNet v1, NicheNet v2, OmniPath ligrecextra; predicted; PMID 32196115
VIPR1 (Vasoactive intestinal polypeptide receptor 1): listed by CellTalkDB, LIANA consensus, LRdb, NicheNet v1, NicheNet v2, OmniPath ligrecextra; predicted; PMID 32196115
ADRB2 (Beta-2 adrenergic receptor): listed by CellTalkDB, LIANA consensus, LRdb, NicheNet v2, OmniPath ligrecextra; PMID 32196115
ADRB3 (Beta-3 adrenergic receptor): listed by CellTalkDB, LIANA consensus, LRdb, NicheNet v2, OmniPath ligrecextra; PMID 32196115
GPR20 (G protein-coupled receptor 20): listed by CellTalkDB, LIANA consensus, LRdb, NicheNet v2, OmniPath ligrecextra; PMID 32196115
GPR84 (G protein-coupled receptor 84): listed by CellTalkDB, LIANA consensus, LRdb, NicheNet v2, OmniPath ligrecextra; PMID 32196115
RAMP3 (Receptor activity-modifying protein 3): listed by CellTalkDB, LIANA consensus, LRdb, NicheNet v2, OmniPath ligrecextra; PMID 12446722
AVPR2 (Vasopressin V2 receptor): listed by NicheNet v1; predicted
CALCR (Calcitonin receptor): listed by NicheNet v1; predicted
CALCRL (Calcitonin gene-related peptide type 1 receptor): listed by NicheNet v1; predicted
CRHR1 (Corticotropin-releasing hormone receptor 1): listed by NicheNet v1; predicted
CRHR2 (Corticotropin-releasing hormone receptor 2): listed by NicheNet v1; predicted
FSHR (Follicle-stimulating hormone receptor): listed by NicheNet v1; predicted
GCGR (Glucagon receptor): listed by NicheNet v1; predicted
GHRHR (Growth hormone-releasing hormone receptor): listed by NicheNet v1; predicted
GIPR (Gastric inhibitory polypeptide receptor): listed by NicheNet v1; predicted
GLP1R (Glucagon-like peptide 1 receptor): listed by NicheNet v1; predicted
GLP2R (Glucagon-like peptide 2 receptor): listed by NicheNet v1; predicted
HRH2 (Histamine H2 receptor): listed by NicheNet v1; predicted
HTR4 (5-hydroxytryptamine receptor 4): listed by NicheNet v1; predicted
HTR6 (5-hydroxytryptamine receptor 6): listed by NicheNet v1; predicted
HTR7 (5-hydroxytryptamine receptor 7): listed by NicheNet v1; predicted
LHCGR (Lutropin-choriogonadotropic hormone receptor): listed by NicheNet v1; predicted
MC1R (Melanocyte-stimulating hormone receptor): listed by NicheNet v1; predicted
MC2R (Adrenocorticotropic hormone receptor): listed by NicheNet v1; predicted
MC3R (Melanocortin receptor 3): listed by NicheNet v1; predicted
MC4R (Melanocortin receptor 4): listed by NicheNet v1; predicted
MC5R (Melanocortin receptor 5): listed by NicheNet v1; predicted
NPSR1 (Neuropeptide S receptor): listed by NicheNet v1; predicted
RAMP1 (Receptor activity-modifying protein 1): listed by NicheNet v1; predicted
RXFP1 (Relaxin receptor 1): listed by NicheNet v1; predicted
RXFP2 (Relaxin receptor 2): listed by NicheNet v1; predicted
SCTR (Secretin receptor): listed by NicheNet v1; predicted
VIPR2 (Vasoactive intestinal polypeptide receptor 2): listed by NicheNet v1; predicted

Ligand: PTH2
Protein name: Tuberoinfundibular peptide of 39 residues